Reaction: Acetyl-CoA + Chalcone synthase <-> Enzyme-Acetyl-CoA complex (SABIO-RK)

Medicago sativa: naringenin-chalcone synthase (EC 2.3.1.74), CHS2 (P30074). Source: Dissection of malonyl-coenzyme A decarboxylation from polyketide formation in the reaction mechanism of a plant polyketide synthase (PMID 10653632).
  Chalcone synthase + Acetyl-CoA => Enzyme-Acetyl-CoA complex
  Acetyl-CoA + Chalcone synthase => Enzyme-Acetyl-CoA complex